EPGN
Organism: Homo sapiens
Protein name: Epigen

Ligands in cell-cell communication lists:
EGFR (Epidermal growth factor receptor): listed by Baccin 2019 (via LIANA), OmniPath ligrecextra; most lists have ligand and receptor the other way round; PMID 28988771
IGSF11 (Immunoglobulin superfamily member 11): listed by Cellinker (via LIANA)